ZMYND10
Organism: Homo sapiens
Identifier: O75800
Protein name: Zinc finger MYND domain-containing protein 10

Regulation collected from pathway and interaction resources:
- Binding partners, no direction known: CDR1 [HuRI, IntAct; PMID 25416956, 32296183]; TSC22D4 [HPRD, InnateDB, IntAct, SPIKE; PMID 16189514, 25416956, 16713569]

Intercellular roles and location: intracellular, plasma membrane